Relations of Homo sapiens ECI2 in Comparative Toxicogenomics Database, through Pathway Commons
This database curates links between chemicals and genes. Its gene-to-gene pairs are inferred by rule, often only because both genes are linked to the same chemical, so the cited papers may not show a direct effect.

ECI2 has its expression controlled by NOG [PMID 27188386].
ECI2 has its state changed by AQP7 [PMID 11972053, 32406909]; AQP9 [PMID 11972053, 19341753, 32406909]; AS3MT [PMID 28537708, 32406909]; CTSL [PMID 23968587, 32406909]; GSTO1 [PMID 16930657, 32406909]; PNP [PMID 12928150, 19248796, 32406909]; SLCO1B1 [PMID 16479312, 32406909].
ECI2 is affected by (-)-epigallocatechin 3-gallate [PMID 22079256]; 17beta-estradiol [PMID 22574217]; 17beta-hydroxy-5alpha-androstan-3-one [PMID 29581250]; 2-methylcholine [PMID 21179406]; CGP 52608 [PMID 28238834]; N(alpha)-methyl-L-tryptophan [PMID 31054353]; acrylamide [PMID 32763439]; aflatoxin B1 [PMID 27153756]; all-trans-retinoic acid [PMID 16140955, 33167477]; arsenite(3-) [PMID 32406909]; benzo[a]pyrene [PMID 32717239]; bisphenol A [PMID 21932408, 29275510, 30903817, 31601247, 32145629, 34186270 and 2 more]; cadmium atom [PMID 23369406]; caffeine [PMID 35688186]; cisplatin [PMID 27594783]; copper(II) sulfate [PMID 19549813]; cyclosporin A [PMID 19770486, 20106945, 25562108]; dicrotophos [PMID 28302478]; dorsomorphin [PMID 27188386]; doxorubicin [PMID 29803840]; entinostat [PMID 26272509, 27188386]; formaldehyde [PMID 23649840]; fulvestrant [PMID 31601247]; ivermectin [PMID 32959892]; nickel atom [PMID 25583101].
ECI2 is affected by paracetamol [PMID 21420995, 25704631, 29067470]; potassium chromate [PMID 22079256]; quercetin [PMID 21632981]; sunitinib [PMID 31533062]; trichostatin A [PMID 24935251, 26272509, 27188386]; valproic acid [PMID 17292431, 19101580, 23179753, 25979313, 26272509, 27188386 and 1 more].
ECI2 is in a complex with G3BP1; RORA.